NifEN (cpd36418) in ModelSEED biochemistry

formula C10H19N4O4R6S2, charge 3; SMILES *[NH2+][C@@H](CS)C(=O)**[NH2+][C@@H](CS)C(=O)**[NH2+][C@@H](CC(N)=O)C(*)=O

Synonyms: a NifEN protein complex; an apo-NifEN protein complex

MetaCyc NifEN

Formed in:
- NifEN-M-cluster + NifDK <=> NifEN + NifDK-M-cluster (rxn41490)
Consumed in:
- NifB-with-L-cluster + NifEN <=> H+ + NifEN-L-clutser + NifB (rxn46909)